EC 1.1.3.4, glucose oxidase (SABIO-RK enzyme)
Other names: beta-D-glucose:oxygen 1-oxidoreductase; glucose oxyhydrase; corylophyline; penatin; glucose aerodehydrogenase; microcid; beta-D-glucose oxidase; D-glucose oxidase; D-glucose-1-oxidase; beta-D-glucose:quinone oxidoreductase; glucose oxyhydrase; deoxin-1; GOD
Class: Oxidoreductases > Acting on the CH-OH group of donors > With oxygen as acceptor

Reactions measured:
- O2 + 2-Dehydro-D-glucose <-> H2O2 + 2-Dehydro-D-glucono-1,5-lactone
- O2 + beta-D-Glucose <-> H2O2 + D-Glucono-1,5-lactone
- O2 + L-Sorbose <-> 5-Dehydro-D-fructose + H2O2
- O2 + D-Xylose <-> H2O2 + D-Xylosone
- O2 + Maltose <-> Unknown + H2O2
- beta-D-Glucose + Acceptor <-> D-Glucono-1,5-lactone + Reduced acceptor
- O2 + 2-Deoxy-D-glucose <-> H2O2 + 2-Deoxy-D-glucono-1,5-lactone
- O2 + D-Mannose <-> H2O2 + D-Mannono-1,5-lactone
- O2 + D-Galactose <-> H2O2 + D-Galactono-1,5-lactone
- O2 + D-Xylose <-> H2O2 + D-Xylonolactone